Model structure consists of HIF-1A signaling, tumor signaling, and ATP depletion modules
Mathematical model of hypoxia and tumor signaling interplay reveals the importance of hypoxia and cell-to-cell variability in tumor growth inhibition. Emile P. Chen, et al. BMC Bioinformatics. 2019;20:507. PMC6802183, F7

The model structure consists of HIF-1α signaling, tumor signaling, and ATP depletion modules. a Summary block diagram of the input, output, and the interaction between core sub-system components. Inputs: hypoxia, drug inhibition of protein kinases and inhibition of VEGF binding. Outputs: ERK and Akt activation. b The kinetic model of the HIF-1α signaling pathway. c The kinetic model of VEG and other growth factor signaling network. Stimulation and inhibition are represented as ─●and ─┤, respectively. Single arrow head toward the species denotes synthesis. The two sub-models were connected by using VEGF mRNA and the output of the HIF-1α signaling pathway model as input to the tumor signaling pathway model to drive VEGF production (arrows with yellow shadow). The hypoxia induced ATP depletion model was linked to the tumor signaling model via additions of ATP-dependent phosphorylation reactions (denoted as *). See Additional files and for more details

Automatic matches of the figure's words to Homo sapiens gene names (unchecked): EGF, EGFR, GRB2, NF1, GRP, PTEN, AMN, PBK
